Geißert2020 - Yersinia enterocolitica co-infection in mice (BioModels MODEL2002070001)

This model simulates the colonization of the mouse gut with different strains of Yersinia enterocolitica. Thereby it takes the host-immune repsone into account. The parameters are calibrated based on experimentally obtained data (faces of different mice).

Compartments: Mucosa (size nan); Lumen (size nan)

Species
- Commensal bacteria in mucosa: symbol x1; in Mucosa
- Wild-type Yersinia enterocolitica in mucosa: symbol x2; in Mucosa; initial 10
- Mutant Yersinia enterocolitica in mucosa: symbol x3; in Mucosa
- Commensal bacteria in lumen: symbol x4; in Lumen
- Wild-type Yersinia enterocolitica in lumen: symbol x5; in Lumen; initial 1000
- Mutant Yersnia enterocolitica in lumen: symbol x6; in Lumen

Rules and equations
- d(x1)/dt = bacterialGrowthRate(x1, x2, x3, b1, b4) * x1 - c1 * x7 * x1
- d(x2)/dt = bacterialGrowthRate(x1, x2, x3, b2, b4) * x2 - c1 * b6 * x7 * x2
- d(x3)/dt = bacterialGrowthRate(x1, x2, x3, b3, b4) * x3 - c1 * b7 * x7 * x3
- d(x4)/dt = bacterialGrowthRate(x4, x5, x6, b1, b5) * x4 - c2 * x4
- d(x5)/dt = bacterialGrowthRate(x4, x5, x6, b2, b5) * x5 - c2 * x5 + spillOverRate(x1, x2, x3, b2, b4) * x2
- d(x6)/dt = bacterialGrowthRate(x4, x5, x6, b3, b5) * x6 - c2 * x6 + spillOverRate(x1, x2, x3, b3, b4) * x3
- d(x7)/dt = b8 * (x2 + x3) * (c3 / 1 - x7) / c3

Functions
- bacterialGrowthRate(x, y, z, a, c) = a * (1 - (x + y + z) / c)
- spillOverRate(x, y, z, a, c) = a * (x + y + z) / c

Parameters
b1 (Maximum growth rate of intestinal bacteria) 3600*second^-1; b2 (Maximum growth rate of wilt-type Yersinia enterocolitica) 3600*second^-1; b3 (Maximum growth rate of mutant Yersinia enterocolitica) 3600*second^-1; b4 (Carrying capacity of the mucosa) item; b5 (Carrying capacity of the lumen) item; b6 (Immunity adjustment factor for wild-type Yersinia enterocolitica); b7 (Immunity adjustment factor for mutant Yersinia enterocolitica); b8 (Maximum rate of immune growth) 3600*second^-1; c1 (Maximum immunity action) = 1 3600*second^-1; c2 (Rate at which intestines are discharged) 3600*second^-1; c3 (Maximum capacity of the immune system) = 1 item; x7 (Strength of immune reaction) = 0

Initial assignments
- b1 = 10000000 * 4.89256e-08
- b2 = 10000000 * 4.44286e-08
- b3 = b2
- b4 = 10000000 * 0.0176221
- b5 = 10000000 * 2.14248
- b6 = 10000000 * 3.96365e-09
- b7 = 10000000 * 1.94534e-08
- b8 = 10000000 * 7.83007e-08
- c2 = 1 / 4
- x1 = b4
- x3 = x2
- x4 = b5
- x6 = x4